mini-ykkC regulon
Silicibacter TM1040, RegPrecise 3

Biological process: Multidrug resistance
Regulator family: RF01068
Regulog: mini-ykkC - Rhodobacterales
Regulator type: RNA regulatory element
Size: 1 genes in 1 operons
Method: comparative genomics reconstruction; positions are relative to the first gene's start codon

Regulated operons:
- COG4125. Element: CGCCGTGCAGGCGTG... at -64 (score 15). Genes: COG4125 (TM1040_1959): Predicted membrane protein.
